RHEA:44508: N-(acetyl)-sphing-4-enine + a 1,2-diacyl-sn-glycero-3-phosphocholine = 1-O-acyl-N-(acetyl)-sphing-4-enine + a 1-acyl-sn-glycero-3-phosphocholine

Left side:
- N-(acetyl)-sphing-4-enine [N-acetylsphingosine]: CHEBI:46979; formula C20H39NO3, charge 0; SMILES CCCCCCCCCCCCC/C=C/[C@@H](O)[C@H](CO)NC(C)=O
- a 1,2-diacyl-sn-glycero-3-phosphocholine [1,2-diacyl-sn-glycero-3-phosphocholine]: CHEBI:57643; formula C10H18NO8PR2, charge 0; SMILES [1*]C(=O)OC[C@H](COP(=O)([O-])OCC[N+](C)(C)C)OC([2*])=O
Right side:
- 1-O-acyl-N-(acetyl)-sphing-4-enine [1-O-acyl-N-acetylsphingosine]: CHEBI:84483; formula C21H38NO4R, charge 0; SMILES *C(=O)OC[C@H](NC(C)=O)[C@H](O)/C=C/CCCCCCCCCCCCC
- a 1-acyl-sn-glycero-3-phosphocholine [1-O-acyl-sn-glycero-3-phosphocholine]: CHEBI:58168; formula C9H19NO7PR, charge 0; SMILES [1*]C(=O)OC[C@@H](O)COP(=O)([O-])OCC[N+](C)(C)C
Reaction SMILES (left to right): CCCCCCCCCCCCC/C=C/[C@@H](O)[C@H](CO)NC(C)=O.[1*]C(=O)OC[C@]([H])(COP(=O)([O-])OCC[N+](C)(C)C)OC([2*])=O>>*C(=O)OC[C@H](NC(C)=O)[C@H](O)/C=C/CCCCCCCCCCCCC.[1*]C(=O)OC[C@@H](O)COP(=O)([O-])OCC[N+](C)(C)C
Status: approved, chemically balanced.
Specific form of: an N-acylsphing-4-enine + a 1,2-diacyl-sn-glycero-3-phosphocholine = a 1-O-acyl-N-acylsphing-4-enine + a 1-acyl-sn-glycero-3-phosphocholine (RHEA:44456)
General form of 9 reaction(s):
- 1,2-di-(9Z-octadecenoyl)-sn-glycero-3-phosphocholine + N-(acetyl)-sphing-4-enine = 1-(9Z-octadecenoyl)-N-(acetyl)-sphing-4-enine + 1-(9Z-octadecenoyl)-sn-glycero-3-phosphocholine (RHEA:38703)
- 1-hexadecanoyl-2-(9Z-octadecenoyl)-sn-glycero-3-phosphocholine + N-(acetyl)-sphing-4-enine = 1-(9Z-octadecenoyl)-N-(acetyl)-sphing-4-enine + 1-hexadecanoyl-sn-glycero-3-phosphocholine (RHEA:38755)
- 1-hexadecanoyl-2-(5Z,8Z,11Z,14Z-eicosatetraenoyl)-sn-glycero-3-phosphocholine + N-(acetyl)-sphing-4-enine = 1-(5Z,8Z,11Z,14Z)-eicosatetraenoyl-N-(acetyl)-sphing-4-enine + 1-hexadecanoyl-sn-glycero-3-phosphocholine (RHEA:38771)
- 1-octadecanoyl-2-(9Z-octadecenoyl)-sn-glycero-3-phosphocholine + N-(acetyl)-sphing-4-enine = 1-(9Z-octadecenoyl)-N-(acetyl)-sphing-4-enine + 1-octadecanoyl-sn-glycero-3-phosphocholine (RHEA:38795)
- 1-(9Z)-octadecenoyl-2-octadecanoyl-sn-glycero-3-phosphocholine + N-(acetyl)-sphing-4-enine = 1-octadecanoyl-N-(acetyl)-sphing-4-enine + 1-(9Z-octadecenoyl)-sn-glycero-3-phosphocholine (RHEA:38803)
- 1-hexadecanoyl-2-(9Z,12Z-octadecadienoyl)-sn-glycero-3-phosphocholine + N-(acetyl)-sphing-4-enine = 1-(9Z,12Z-octadecadienoyl)-N-acetylsphing-4-enine + 1-hexadecanoyl-sn-glycero-3-phosphocholine (RHEA:38807)
- 1-hexadecanoyl-2-(4Z,7Z,10Z,13Z,16Z,19Z-docosahexaenoyl)-sn-glycero-3-phosphocholine + N-(acetyl)-sphing-4-enine = 1-(4Z,7Z,10Z,13Z,16Z,19Z-docosahexaenoyl)-N-(acetyl)-sphing-4-enine + 1-hexadecanoyl-sn-glycero-3-phosphocholine (RHEA:38819)
- 1-octadecanoyl-2-(9Z,12Z)-octadecadienoyl-sn-glycero-3-phosphocholine + N-(acetyl)-sphing-4-enine = 1-(9Z,12Z-octadecadienoyl)-N-acetylsphing-4-enine + 1-octadecanoyl-sn-glycero-3-phosphocholine (RHEA:57108)
- 1-octadecanoyl-2-(5Z,8Z,11Z,14Z-eicosatetraenoyl)-sn-glycero-3-phosphocholine + N-(acetyl)-sphing-4-enine = 1-(5Z,8Z,11Z,14Z)-eicosatetraenoyl-N-(acetyl)-sphing-4-enine + 1-octadecanoyl-sn-glycero-3-phosphocholine (RHEA:57116)

Enzymes curated in Swiss-Prot (5 proteins, 5 organisms):
- Homo sapiens (Human): PLA2G15, Lysosomal phospholipase A and acyltransferase (Q8NCC3; physiological direction left-to-right; experimental; PMID:29724779, PMID:11790796)
- Mus musculus (Mouse): Pla2g15, Lysosomal phospholipase A and acyltransferase (Q8VEB4; physiological direction left-to-right; experimental; PMID:16106046, PMID:16837646, PMID:16880524, PMID:17626977, PMID:19017977, PMID:20410020, PMID:27993948, PMID:11790796, PMID:15294901)
- Bos taurus (Bovine): PLA2G15, Lysosomal phospholipase A and acyltransferase (Q8WMP9; physiological direction left-to-right; curator inference; PMID:11790796, PMID:9525960)
- Canis lupus familiaris (Dog) (Canis familiaris): PLA2G15, Lysosomal phospholipase A and acyltransferase (Q6XPZ3; physiological direction left-to-right; by similarity)
- Rattus norvegicus (Rat): Pla2g15, Lysosomal phospholipase A and acyltransferase (Q675A5; physiological direction left-to-right; curator inference; PMID:15294901)

Literature: PMID:16837646, PMID:29724779
